Organism: Cupriavidus pinatubonensis (strain JMP 134 / LMG 1197) (Cupriavidus necator (strain JMP 134))

Member: Bifunctional protein FolD, gene folD (Reut_A1299), UniProt Q472L4, EC 1.5.1.5, 3.5.4.9
  (6R)-5,10-methylene-5,6,7,8-tetrahydrofolate + NADP(+) = (6R)-5,10-methenyltetrahydrofolate + NADPH [RHEA:22812]
  (6R)-5,10-methenyltetrahydrofolate + H2O = (6R)-10-formyltetrahydrofolate + H(+) [RHEA:23700]
  Evidence for the pathway: by sequence model
Member: Serine hydroxymethyltransferase 1, gene glyA1 (Reut_A0790), UniProt Q474L3, EC 2.1.2.1
  (6R)-5,10-methylene-5,6,7,8-tetrahydrofolate + glycine + H2O = (6S)-5,6,7,8-tetrahydrofolate + L-serine [RHEA:15481]
  Cofactors: pyridoxal 5'-phosphate
  Location: Cytoplasm
  Function: Catalyzes the reversible interconversion of serine and glycine with tetrahydrofolate (THF) serving as the one-carbon carrier. This reaction serves as the major source of one-carbon groups required for the biosynthesis of purines, thymidylate, methionine, and other important biomolecules. Also exhibits THF-independent aldolase activity toward beta-hydroxyamino acids, producing glycine and aldehydes, via a retro-aldol mechanism.
  Evidence for the pathway: by sequence model
Member: Serine hydroxymethyltransferase 2, gene glyA2 (Reut_B4822), UniProt Q46RR4, EC 2.1.2.1
  (6R)-5,10-methylene-5,6,7,8-tetrahydrofolate + glycine + H2O = (6S)-5,6,7,8-tetrahydrofolate + L-serine [RHEA:15481]
  Cofactors: pyridoxal 5'-phosphate
  Location: Cytoplasm
  Function: Catalyzes the reversible interconversion of serine and glycine with tetrahydrofolate (THF) serving as the one-carbon carrier. This reaction serves as the major source of one-carbon groups required for the biosynthesis of purines, thymidylate, methionine, and other important biomolecules. Also exhibits THF-independent aldolase activity toward beta-hydroxyamino acids, producing glycine and aldehydes, via a retro-aldol mechanism.
  Evidence for the pathway: by sequence model

Pathway: tetrahydrofolate interconversion (one-carbon metabolism) in Cupriavidus pinatubonensis (strain JMP 134 / LMG 1197) (Cupriavidus necator (strain JMP 134)).
